Organism: Pediococcus pentosaceus ATCC 25745
Source: RegPrecise 3
Regulator type: RNA regulatory element
Size: 5 genes in 2 operons
Method: comparative genomics reconstruction; positions are relative to the first gene's start codon

Regulated operons:
- ribU. Element: GGTTCATCTTCAAGG... at -244 (score 94.3). Genes: ribU (PEPE_1593): Substrate-specific component RibU of riboflavin ECF transporter.
- ribD-ribE-ribBA-ribH. Element: TAGATTTCTTCGGGG... at -249 (score 115.4). Genes: ribD (PEPE_1820): Diaminohydroxyphosphoribosylaminopyrimidine deaminase (EC 3.5.4.26) / 5-amino-6-(5-phosphoribosylamino)uracil reductase (EC 1.1.1.193); ribE (PEPE_1819): Riboflavin synthase alpha chain (EC 2.5.1.9); ribBA (PEPE_1818): 3,4-dihydroxy-2-butanone 4-phosphate synthase / GTP cyclohydrolase II (EC 3.5.4.25); ribH (PEPE_1817): 6,7-dimethyl-8-ribityllumazine synthase (EC 2.5.1.9).

Regulon: FMN regulon
Biological process: Riboflavin biosynthesis
Effector: Flavin mononucleotide
Regulator family: RF00050
Regulog: FMN - Lactobacillaceae
